FCER2 (Fc fragment of IgE, low affinity II, receptor for (CD23))
Signalling relations curated in SPIKE. Organism: Homo sapiens.

- Upstream: NFkB activates (+) FCER2 by transcription regulation [Richards 1994, PMID 8144928]
- Interacts with: FYN (IP) [PMID 16713569]; ITGAX (IP) [PMID 16189514]